Organism: Bos taurus
Type: enzyme
EC: 3.7.1.2
General function: Secondary metabolites biosynthesis, transport and catabolism

## Reactions
4-Fumarylacetoacetic acid + Water => Acetoacetic acid + Fumaric acid

## Associated metabolites
Acetoacetic acid; Calcium; Magnesium; 4-Fumarylacetoacetic acid

## Pathways
Acetoacetate and fumarate from L-phenylalanine: step 6/6; Amino-acid degradation; L-phenylalanine degradation

Protein: Fumarylacetoacetase (gene FAH, UniProt A5PKH3, BMDBP00427)